EC 1.1.1.290: 4-phosphoerythronate dehydrogenase

Other names: 4-O-phosphoerythronate dehydrogenase; 4PE dehydrogenase; erythronate-4-phosphate dehydrogenase
Class: Oxidoreductases (EC 1.-.-.-) > Acting on the CH-OH group of donors (EC 1.1.-.-) > With NAD(+) or NADP(+) as acceptor (EC 1.1.1.-)
Reaction catalysed:
- 4-phospho-D-erythronate + NAD(+) = (R)-3-hydroxy-2-oxo-4-phosphooxybutanoate + NADH + H(+)
Rhea reactions: 4-phospho-D-erythronate + NAD(+) = (R)-3-hydroxy-2-oxo-4-phosphooxybutanoate + NADH + H(+) (RHEA:18829)
Comments:
- This enzyme catalyzes a step in a bacterial pathway for the biosynthesis of pyridoxal 5'-phosphate.
- The enzyme contains a tightly-bound NAD(H) cofactor that is not re-oxidized by free NAD(+).
- In order to re-oxidize the cofactor and restore enzyme activity, the enzyme catalyzes the reduction of a 2-oxo acid (such as 2-oxoglutarate, oxaloacetate, or pyruvate) to the respective (R)-hydroxy acid. cf. EC 1.1.1.399.
Pathways recorded on its proteins:
- Cofactor biosynthesis; pyridoxine 5'-phosphate biosynthesis; pyridoxine 5'-phosphate from D-erythrose 4-phosphate (154)

Swiss-Prot proteins (154 in 154 organisms):
- Acinetobacter baumannii (strain AB0057): pdxB (B7I5Z2)
- Acinetobacter baumannii (strain AB307-0294): pdxB (B7GY62)
- Acinetobacter baumannii (strain ACICU): pdxB (B2HX89)
- Acinetobacter baumannii (strain ATCC 17978 / DSM 105126 / CIP 53.77 / LMG 1025 / NCDC KC755 / 5377): pdxB (A3M810)
- Acinetobacter baumannii (strain AYE): pdxB (B0VDM7)
- Acinetobacter baumannii (strain SDF): pdxB (B0VT23)
- Acinetobacter baylyi (strain ATCC 33305 / BD413 / ADP1): pdxB (Q6F943)
- Aeromonas hydrophila subsp. hydrophila (strain ATCC 7966 / DSM 30187 / BCRC 13018 / CCUG 14551 / JCM 1027 / KCTC 2358 / NCIMB 9240 / NCTC 8049): pdxB (A0KLP0)
- Aeromonas salmonicida (strain A449): pdxB (A4SNU1)
- Alcanivorax borkumensis (strain ATCC 700651 / DSM 11573 / NCIMB 13689 / SK2): pdxB (Q0VQC3)
- Aliivibrio fischeri (strain ATCC 700601 / ES114) (Vibrio fischeri): pdxB (Q5E452)
- Aliivibrio fischeri (strain MJ11) (Vibrio fischeri): pdxB (B5FFP0)
- Aliivibrio salmonicida (strain LFI1238) (Vibrio salmonicida (strain LFI1238)): pdxB (B6EIW3)
- Azotobacter vinelandii (strain DJ / ATCC BAA-1303): pdxB (C1DM66)
- Bacteroides fragilis (strain ATCC 25285 / DSM 2151 / CCUG 4856 / JCM 11019 / LMG 10263 / NCTC 9343 / Onslow / VPI 2553 / EN-2): pdxB (Q5LIR8)
- Bacteroides fragilis (strain YCH46): pdxB (Q64ZV5)
- Bacteroides thetaiotaomicron (strain ATCC 29148 / DSM 2079 / JCM 5827 / CCUG 10774 / NCTC 10582 / VPI-5482 / E50): pdxB (Q8A2E4)
- Baumannia cicadellinicola subsp. Homalodisca coagulata: pdxB (Q1LTA7)
- Blochmanniella floridana: pdxB (Q7VRU9)
- Blochmanniella pennsylvanica (strain BPEN): pdxB (Q492H2)
- Cellvibrio japonicus (strain Ueda107) (Pseudomonas fluorescens subsp. cellulosa): pdxB (B3PK14)
- Chromohalobacter israelensis (strain ATCC BAA-138 / DSM 3043 / CIP 106854 / NCIMB 13768 / 1H11) (Chromohalobacter salexigens): pdxB (Q1QXV7)
- Citrobacter koseri (strain ATCC BAA-895 / CDC 4225-83 / SGSC4696): pdxB (A8ADQ9)
- Colwellia psychrerythraea (strain 34H / ATCC BAA-681) (Vibrio psychroerythus): pdxB (Q47XK1)
- Coxiella burnetii (strain Dugway 5J108-111): pdxB (A9KEY5)
- Coxiella burnetii (strain RSA 331 / Henzerling II): pdxB (A9NAQ7)
- Coxiella burnetii (strain RSA 493 / Nine Mile phase I): pdxB (Q83AR8)
- Cronobacter sakazakii (strain ATCC BAA-894) (Enterobacter sakazakii): pdxB (A7MH63)
- Ectopseudomonas mendocina (strain ymp) (Pseudomonas mendocina): pdxB (A4XTK4)
- Edwardsiella ictaluri (strain 93-146): pdxB (C5B8N0)
- Enterobacter sp. (strain 638): pdxB (A4WCV4)
- Escherichia coli (strain 55989 / EAEC): pdxB (B7LBH4)
- Escherichia coli (strain ATCC 8739 / DSM 1576 / NBRC 3972 / NCIMB 8545 / WDCM 00012 / Crooks): pdxB (B1IXM2)
- Escherichia coli (strain K12 / DH10B): pdxB (B1X931)
- Escherichia coli (strain K12 / MC4100 / BW2952): pdxB (C4ZVL3)
- Escherichia coli (strain K12): pdxB (P05459)
- Escherichia coli (strain SE11): pdxB (B6I4U8)
- Escherichia coli (strain SMS-3-5 / SECEC): pdxB (B1LLS6)
- Escherichia coli (strain UTI89 / UPEC): pdxB (Q1R992)
- Escherichia coli O127:H6 (strain E2348/69 / EPEC): pdxB (B7UFX8)
- Escherichia coli O139:H28 (strain E24377A / ETEC): pdxB (A7ZPD6)
- Escherichia coli O157:H7: pdxB (Q8XCR0)
- Escherichia coli O157:H7 (strain EC4115 / EHEC): pdxB (B5YXW1)
- Escherichia coli O17:K52:H18 (strain UMN026 / ExPEC): pdxB (B7N5T2)
- Escherichia coli O1:K1 / APEC: pdxB (A1ADG9)
- Escherichia coli O45:K1 (strain S88 / ExPEC): pdxB (B7MG84)
- Escherichia coli O6:H1 (strain CFT073 / ATCC 700928 / UPEC): pdxB (Q8FFH2)
- Escherichia coli O6:K15:H31 (strain 536 / UPEC): pdxB (Q0TFC6)
- Escherichia coli O7:K1 (strain IAI39 / ExPEC): pdxB (B7NP01)
- Escherichia coli O8 (strain IAI1): pdxB (B7M6K1)
- Escherichia coli O81 (strain ED1a): pdxB (B7MXZ7)
- Escherichia coli O9:H4 (strain HS): pdxB (A8A2I9)
- Escherichia fergusonii (strain ATCC 35469 / DSM 13698 / CCUG 18766 / IAM 14443 / JCM 21226 / LMG 7866 / NBRC 102419 / NCTC 12128 / CDC 0568-73): pdxB (B7LLF0)
- Hahella chejuensis (strain KCTC 2396): pdxB (Q2SJQ9)
- Hydrogenovibrio crunogenus (strain DSM 25203 / XCL-2) (Thiomicrospira crunogena): pdxB (Q31IH6)
- Idiomarina loihiensis (strain ATCC BAA-735 / DSM 15497 / L2-TR): pdxB (Q5QUE2)
- Klebsiella variicola (strain 342) (Klebsiella pneumoniae): pdxB (B5XNR7)
- Legionella pneumophila (strain Lens): pdxB (Q5WXZ0)
- Legionella pneumophila (strain Paris): pdxB (Q5X6I6)
- Legionella pneumophila subsp. pneumophila (strain Philadelphia 1 / ATCC 33152 / DSM 7513): pdxB (Q5ZX15)
- Marinobacter nauticus (strain ATCC 700491 / DSM 11845 / VT8) (Marinobacter aquaeolei): pdxB (A1U1I8)
- Marinomonas sp. (strain MWYL1): pdxB (A6VXM3)
- Pectobacterium atrosepticum (strain SCRI 1043 / ATCC BAA-672) (Erwinia carotovora subsp. atroseptica): pdxB (Q6D2N5)
- Pectobacterium carotovorum subsp. carotovorum (strain PC1): pdxB (C6DA76)
- Photobacterium profundum (strain SS9): pdxB (Q6LNU2)
- Photorhabdus laumondii subsp. laumondii (strain DSM 15139 / CIP 105565 / TT01) (Photorhabdus luminescens subsp. laumondii): pdxB (Q7N2B2)
- Porphyromonas gingivalis (strain ATCC BAA-308 / W83): pdxB (Q7MV70)
- Proteus mirabilis (strain HI4320): pdxB (B4EZF9)
- Pseudoalteromonas atlantica (strain T6c / ATCC BAA-1087): pdxB (Q15QG8)
- Pseudoalteromonas translucida (strain TAC 125): pdxB (Q3IF36)
- Pseudomonas aeruginosa (strain ATCC 15692 / DSM 22644 / CIP 104116 / JCM 14847 / LMG 12228 / 1C / PRS 101 / PAO1): pdxB (Q9I3W9)
- Pseudomonas aeruginosa (strain LESB58): pdxB (B7UVK4)
- Pseudomonas aeruginosa (strain UCBPP-PA14): pdxB (Q02JM2)
- Pseudomonas entomophila (strain DSM 28517 / CCUG 61470 / CECT 7985 / L48): pdxB (Q1I7B3)
- Pseudomonas fluorescens (strain ATCC BAA-477 / NRRL B-23932 / Pf-5): pdxB (Q4KFD1)
- Pseudomonas fluorescens (strain Pf0-1): pdxB (Q3K9D1)
- Pseudomonas fluorescens (strain SBW25): pdxB (C3K5G7)
- Pseudomonas paraeruginosa (strain DSM 24068 / PA7) (Pseudomonas aeruginosa (strain PA7)): pdxB (A6V8H9)
- Pseudomonas putida (strain ATCC 47054 / DSM 6125 / CFBP 8728 / NCIMB 11950 / KT2440): pdxB (Q88L20)
- Pseudomonas putida (strain ATCC 700007 / DSM 6899 / JCM 31910 / BCRC 17059 / LMG 24140 / F1): pdxB (A5W6I8)
- Pseudomonas putida (strain GB-1): pdxB (B0KGD9)
- Pseudomonas putida (strain W619): pdxB (B1J5D7)
- Pseudomonas savastanoi pv. phaseolicola (strain 1448A / Race 6) (Pseudomonas syringae pv. phaseolicola (strain 1448A / Race 6)): pdxB (Q48KQ3)
- Pseudomonas syringae pv. syringae (strain B728a): pdxB (Q4ZVE7)
- Pseudomonas syringae pv. tomato (strain ATCC BAA-871 / DC3000): pdxB (Q884R9)
- Psychrobacter arcticus (strain DSM 17307 / VKM B-2377 / 273-4): pdxB (Q4FV16)
- Psychrobacter cryohalolentis (strain ATCC BAA-1226 / DSM 17306 / VKM B-2378 / K5): pdxB (Q1QE21)
- Psychrobacter sp. (strain PRwf-1): pdxB (A5WHK7)
- Psychromonas ingrahamii (strain DSM 17664 / CCUG 51855 / 37): pdxB (A1SW94)
- Ruthia magnifica subsp. Calyptogena magnifica: pdxB (A1AWW7)
- Saccharophagus degradans (strain 2-40 / ATCC 43961 / DSM 17024): pdxB (Q21LK8)
- Salinibacter ruber (strain DSM 13855 / M31): pdxB (Q2S0U3)
- Salmonella agona (strain SL483): pdxB (B5EZQ4)
- Salmonella arizonae (strain ATCC BAA-731 / CDC346-86 / RSK2980): pdxB (A9MJ55)
- Salmonella choleraesuis (strain SC-B67): pdxB (Q57LY4)
- Salmonella dublin (strain CT_02021853): pdxB (B5FPL4)
- Salmonella enteritidis PT4 (strain P125109): pdxB (B5R3Q1)
- Salmonella gallinarum (strain 287/91 / NCTC 13346): pdxB (B5RCJ5)
- Salmonella heidelberg (strain SL476): pdxB (B4TBN9)
- Salmonella newport (strain SL254): pdxB (B4SZP2)
- Salmonella paratyphi A (strain AKU_12601): pdxB (B5BCH6)
- Salmonella paratyphi A (strain ATCC 9150 / SARB42): pdxB (Q5PCV8)
- Salmonella paratyphi B (strain ATCC BAA-1250 / SPB7): pdxB (A9N474)
- Salmonella paratyphi C (strain RKS4594): pdxB (C0PZZ3)
- Salmonella schwarzengrund (strain CVM19633): pdxB (B4TQA6)
- Salmonella typhi: pdxB (P60801)
- Salmonella typhimurium (strain LT2 / SGSC1412 / ATCC 700720): pdxB (P60802)
- Serratia proteamaculans (strain 568): pdxB (A8GH44)
- Shewanella amazonensis (strain ATCC BAA-1098 / SB2B): pdxB (A1S7K2)
- Shewanella baltica (strain OS155 / ATCC BAA-1091): pdxB (A3D669)
- Shewanella baltica (strain OS185): pdxB (A6WQ07)
- Shewanella baltica (strain OS195): pdxB (A9KTV0)
- Shewanella baltica (strain OS223): pdxB (B8EEB4)
- Shewanella denitrificans (strain OS217 / ATCC BAA-1090 / DSM 15013): pdxB (Q12P58)
- Shewanella frigidimarina (strain NCIMB 400): pdxB (Q084S1)
- Shewanella halifaxensis (strain HAW-EB4): pdxB (B0TKZ7)
- Shewanella loihica (strain ATCC BAA-1088 / PV-4): pdxB (A3QFC7)
- Shewanella oneidensis (strain ATCC 700550 / JCM 31522 / CIP 106686 / LMG 19005 / NCIMB 14063 / MR-1): pdxB (Q8ECR2)
- Shewanella putrefaciens (strain CN-32 / ATCC BAA-453): pdxB (A4Y882)
- Shewanella sediminis (strain HAW-EB3): pdxB (A8FTT7)
- Shewanella sp. (strain ANA-3): pdxB (A0KV91)
- Shewanella sp. (strain DB6705): pdxB (Q56731)
- Shewanella sp. (strain MR-4): pdxB (Q0HKB6)
- Shewanella sp. (strain MR-7): pdxB (Q0HWL8)
- Shewanella sp. (strain W3-18-1): pdxB (A1RIA7)
- Shewanella violacea (strain JCM 10179 / CIP 106290 / LMG 19151 / DSS12): pdxB (Q56733)
- Shewanella woodyi (strain ATCC 51908 / MS32): pdxB (B1KKP1)
- Shigella boydii serotype 18 (strain CDC 3083-94 / BS512): pdxB (B2TWA2)
- Shigella boydii serotype 4 (strain Sb227): pdxB (Q31YD8)
- Shigella dysenteriae serotype 1 (strain Sd197): pdxB (Q32DL6)
- Shigella flexneri: pdxB (Q83QR1)
- Shigella flexneri serotype 5b (strain 8401): pdxB (Q0T2G5)
- Shigella sonnei (strain Ss046): pdxB (Q3YZP1)
- Sodalis glossinidius (strain morsitans): pdxB (Q2NSH9)
- Stutzerimonas stutzeri (strain A1501) (Pseudomonas stutzeri): pdxB (A4VKJ1)
- Teredinibacter turnerae (strain ATCC 39867 / T7901): pdxB (C5BR49)
- Tolumonas auensis (strain DSM 9187 / NBRC 110442 / TA 4): pdxB (C4LF16)
- Vesicomyosocius okutanii subsp. Calyptogena okutanii (strain HA): pdxB (A5CWD1)
- Vibrio atlanticus (strain LGP32) (Vibrio splendidus (strain Mel32)): pdxB (B7VL81)
- Vibrio cholerae serotype O1 (strain ATCC 39315 / El Tor Inaba N16961): pdxB (Q9KQ92)
- Vibrio parahaemolyticus serotype O3:K6 (strain RIMD 2210633): pdxB (Q87MN8)
- Vibrio vulnificus (strain CMCP6): pdxB (Q8DB36)
- Vibrio vulnificus (strain YJ016): pdxB (Q7MIT6)
- Wigglesworthia glossinidia brevipalpis: pdxB (Q8D2P6)
- Yersinia enterocolitica serotype O:8 / biotype 1B (strain NCTC 13174 / 8081): pdxB (A1JL55)
- Yersinia pestis: pdxB (Q8D0U3)
- Yersinia pestis (strain Pestoides F): pdxB (A4TM66)
- Yersinia pestis bv. Antiqua (strain Angola): pdxB (A9R7V0)
- Yersinia pestis bv. Antiqua (strain Antiqua): pdxB (Q1C676)
- Yersinia pestis bv. Antiqua (strain Nepal516): pdxB (Q1CHL8)
- Yersinia pseudotuberculosis serotype I (strain IP32953): pdxB (Q668W7)
- Yersinia pseudotuberculosis serotype IB (strain PB1/+): pdxB (B2K8H7)
- Yersinia pseudotuberculosis serotype O:1b (strain IP 31758): pdxB (A7FGL9)
- Yersinia pseudotuberculosis serotype O:3 (strain YPIII): pdxB (B1JGI0)
